RPS10: innate immunity interactions
Curated in InnateDB. Organism: Homo sapiens.

APP physically associates with RPS10 (physical association). protein array, PMID 21832049
RNF2 (RING1B) physically associates with RPS10 (physical association). anti bait coimmunoprecipitation, epithelial cell, prostate gland, PMID 24457600